Organism: Pseudomonas aeruginosa PAO1
Location: Cytoplasmic Membrane
General function: signal transduction
Specific function: diguanylate cyclase activity, signal transducer activity, diguanylate cyclase activity, diguanylate cyclase activity

Gene Ontology:
Component: integral component of membrane
Function: diguanylate cyclase activity; signal transducer activity; diguanylate cyclase activity; diguanylate cyclase activity
Process: signal transduction

Protein: diguanylate cyclase TpbB YfiN (tpbB, PA1120); also called yfiN